Pathway figure: Emerging diabetes therapies: Bringing back the Beta-cells
Paper: Emerging diabetes therapies: Bringing back the β-cells. G. Basile, et al. Mol Metab. 2022 Jun;60:101477. PMC8987999, F2
Automatic matches of the figure's words to Homo sapiens gene names (unchecked): IGF1, GLP1R, IGF1R, JAK2, IRS1, SERPINB1, GSK3B, PRKAR2B
Automatic matches of the figure's words to Mus musculus gene names (unchecked): pl, Igf1, Glp1r, Igf1r, Gy, Jak2, Irs1, Gsk3b, Prkar2b

Caption: Molecular pathways controlling human β-cell proliferation. (Left, blue) Molecular mechanisms regulating β-cell growth to compensate for physiological (e.g. pregnancy) or pathophysiological (e.g. obesity, early onset T2D) increased insulin demand. During pregnancy, lactogenic hormones, such as prolactin are sensed by the prolactin receptor (PLR). PLR transduces the signaling downstream via the phosphatidylinositol-4,5-bisphosphate 3-kinase (PI3K)-AKT serine/threonine kinase (AKT) and the Janus kinase (JAK)-signal transducer and activator of transcription (STAT) axis, leading to the translocation of STAT proteins into the nucleus to initiate transcription of proliferative factors, including osteoprotegerin (OPG) and serotonin (5-HT). These molecules are then secreted in the islet milieu to sustain mitogenic signaling in an autocrine or paracrine fashion. OPG is known to increase survival of β-cells by blocking the interaction between the receptor activator of nuclear factor kappa-B (RANK) and its ligand (RANKL), avoiding the activation of glycogen synthase kinase-3β (GSK3β)-mediated intrinsic apoptotic pathways. In insulin resistance and pregnant states, circulating insulin and insulin-like growth factor 1 (IGF1) levels are elevated. Both growth factors regulate further expansion of β-cells binding the insulin (IR) and the IFG1 (IGF1R) receptors, resulting in the activation of the PI3K-AKT signaling. This, one the one hand, inhibits GSK3β; and, on the other, activates the extracellular signal-regulated kinase 1/2 (ERK1/2), which translocates into the nucleus to regulate gene expression. Overt insulin resistance leads to the increase of serine protease inhibitor B1 (SerpinB1) in the liver and other tissues with metabolic regulation properties. SerpinB1 is then secreted into the circulation to dictate compensatory mechanisms at the islet level. SerpinB1 stimulates β-cell proliferation by blocking the activity of serine proteases (e.g. pancreatic elastase), resulting in the activation of ERK1 and protein kinase cAMP-dependent type II regulatory subunit β (PRKAR2B). (Right, green) Human β-cell proliferation can also be induced by exogenous treatment with small molecules. In particular, SerpinB1 effects are mimicked by elastase inhibitors (e.g. sivelestat). Moreover, chemical inhibitors of GSK3β, including GNF7156, GNF4877 or 1-Azakenpaullone (1-Akp) stimulate β-cell growth. The dual-specificity tyrosine-regulated kinase-1a (DYRK1A) inhibits β-cell regeneration by regulating the activity and localization of nuclear factor of activated T cells (NFAT), which is exported from the nucleus into the cytosol following phosphorylation. By suppressing the activity of DYRK1A using INDY, harmine, 5-iodotubericin (5-IT) or aminopyrazines, the non-phopshorylated form of NFAT remains in the nucleus to promote growth. The transforming growth factor receptor (TGFβR) pathway inhibits proliferation via the activation of SMAD proteins that migrate into the nucleus to repress gene expression. This regulation can be interrupted by chemical inhibitors of TGFβR, such as SB431542, which induces β-cell regeneration. Although its role in regulating growth in human β-cells is the subject of active debate, the activation of glucagon-like peptide 1 receptor (GLP1R) by either GLP-1 or its analogues (e.g. exendin-4) triggers the PI3K-AKT pathway, following mobilization of the Gβ and Gɣ proteins. This figure was created using Biorender. (For interpretation of the references to color in this figure legend, the reader is referred to the Web version of this article.)
